MNXR97365: Dihydroxyacetone phosphate transport via triose-phosphate translocator (from chloroplast)

Reaction: dihydroxyacetone phosphate [side 1] + phosphate [side 2] = dihydroxyacetone phosphate [side 2] + phosphate [side 1]
Mass and charge balanced. Transport between compartments.

The same reaction in each source database:
- BiGG DHAP_pi_thr (Dihydroxyacetone phosphate transport via triose-phosphate translocator (from chloroplast)): Phosphate [cytosol] + Dihydroxyacetone phosphate [chloroplast] = Dihydroxyacetone phosphate [cytosol] + Phosphate [chloroplast]
- ModelSEED rxn34082 (JM_Cre_562): Phosphate [inside] + Glycerone-phosphate [outside] = Phosphate [outside] + Glycerone-phosphate [inside]
